P-type Mg2+ transporter
KEGG ortholog K01531
Symbol: mgtA, mgtB
EC: 7.2.2.14

Functional classification:
- KEGG Orthology (KO) > Not Included in Pathway or Brite > Unclassified: metabolism > Enzymes with EC numbers
- Enzymes > 7. Translocases > 7.2  Catalysing the translocation of inorganic cations > 7.2.2  Linked to the hydrolysis of a nucleoside triphosphate > 7.2.2.14  P-type Mg2+ transporter

Genes in model organisms:
- Escherichia coli K-12 MG1655: mgtA
- Pseudomonas aeruginosa PAO1: mgtA

Cross-references:
- COG: COG0474
- GO: 0015444
- TC: 3.A.3.4

References:
- Tao T et al. Magnesium transport in Salmonella typhimurium: mgtA encodes a P-type ATPase and is regulated by Mg2+ in a manner similar to that of the mgtB P-type ATPase. J Bacteriol 177:2654-62 (1995) PMID:7751273
